# uridine kinase
KEGG ortholog K00876
Symbol: udk, UCK
EC: 2.7.1.48

Reactions catalysed:
* ATP + Cytidine <=> ADP + CMP (R00513)
* GTP + Cytidine <=> GDP + CMP (R00517)
* ATP + Uridine <=> ADP + UMP (R00964)
* GTP + Uridine <=> GDP + UMP (R00968)
* 5-Fluorouridine + ATP <=> 5-Fluorouridine monophosphate + ADP (R08232)
* dCTP + Cytidine <=> dCDP + CMP (R02371)
* dUTP + Cytidine <=> dUDP + CMP (R02372)
* dUTP + Uridine <=> dUDP + UMP (R02332)
* dCTP + Uridine <=> dCDP + UMP (R02327)
* ITP + Uridine <=> IDP + UMP (R00970)
* UTP + Uridine <=> UDP + UMP (R00967)
* dATP + Cytidine <=> dADP + CMP (R01548)
* dGTP + Cytidine <=> dGDP + CMP (R02091)
* dGTP + Uridine <=> dGDP + UMP (R01880)
* dTTP + Uridine <=> dTDP + UMP (R02097)
* UTP + Cytidine <=> UDP + CMP (R00516)

Pathways:
* Pyrimidine metabolism (map00240)
* Drug metabolism - other enzymes (map00983)
* Metabolic pathways (map01100)
* Nucleotide metabolism (map01232)

Functional classification:
* Enzymes > 2. Transferases > 2.7  Transferring phosphorus-containing groups > 2.7.1  Phosphotransferases with an alcohol group as acceptor > 2.7.1.48  uridine/cytidine kinase

Genes in model organisms:
* Homo sapiens (human): UCKL1, UCK2, UCK1
* Mus musculus (house mouse): Uck1, Uckl1, Uck2
* Drosophila melanogaster (fruit fly): l(2)k01209, Uck
* Caenorhabditis elegans (nematode): B0001.4, F19B6.1
* Saccharomyces cerevisiae (budding yeast): DAS2, URK1
* Arabidopsis thaliana (thale cress): AT1G26190, UKL3, AT1G73980, UKL2, UKL5, UKL4, UK/UPRT1
* Escherichia coli K-12 MG1655: udk
* Bacillus subtilis subsp. subtilis 168: udk
* Rattus norvegicus (rat): Uck2, Uck1, Uckl1
* Danio rerio (zebrafish): uck2a, uck2b, uck1, uckl1b, si:ch211-243j20.2, uckl1a
* Schizosaccharomyces pombe (fission yeast): urk1
* Oryza sativa japonica (Japanese rice): 4328991, 4330475, 4346121, 4347509, 4350243

Cross-references:
* COG: COG0572
* GO: 0004849

References:
* Van Rompay AR et al. Phosphorylation of uridine and cytidine nucleoside analogs by two human uridine-cytidine kinases. Mol Pharmacol 59:1181-6 (2001) doi:10.1124/mol.59.5.1181
